EC 3.5.1.133: Nalpha-acyl-L-glutamine aminoacylase (BRENDA)

Protein in Corynebacterium striatum: studied in [Natsch 2005, Natsch 2003]
Natural substrates and products in Corynebacterium striatum: an Nalpha-acyl-L-glutamine + H2O -> L-glutamine + a carboxylate [Natsch 2005]; an Nalpha-acyl-L-glutamine + H2O -> L-glutamine + a carboxylate (the enzyme is highly specific for the glutamine residue but has a low specificity for the acyl part of the substrate) [Natsch 2003]
Substrates and products in Corynebacterium striatum: 3-methyl-2-hexenoyl-L-glutamine + H2O -> L-glutamine + 3-methyl-2-hexenoic acid [Natsch 2005]; 3-methyl-3-hydroxyhexanoyl-L-glutamine + H2O -> L-glutamine + 3-methyl-3-hydroxyhexanoic acid [Natsch 2005, Natsch 2003]; (E)-3-methyl-2-hexenoyl-L-glutamine + H2O -> L-glutamine + (E)-3-methyl-2-hexenoic acid [Natsch 2003]; benzyloxycarbonyl-L-glutamine + H2O -> L-glutamine + benzyloxycarbonate (lowest activity) [Natsch 2003]; the enzyme shows very weak activity for Z-Ala. No activity for Z-L-asparagine, Z-L-aspartate, N-lauroyl-L-aspartate, Z-L-glutamate nor is there any cleavage of Z-D-glutamine, the methyl ester of Z-L-glutamine or Z-Gln-Gly [Natsch 2003]; Nalpha-decanoyl-L-glutamine + H2O -> L-glutamine + decanoic acid (highest activity) [Natsch 2003]; Nalpha-lauroyl-L-glutamine + H2O -> L-glutamine + lauric acid [Natsch 2003]
Metals and ions in Corynebacterium striatum: Zn2+ (dependent on) [Natsch 2005, Natsch 2003]
Inhibitors (-) in Corynebacterium striatum: dithiothreitol [Natsch 2003]; EDTA [Natsch 2003]; Mn2+ (partial loss of activity is observed with the combination Mn2+) [Natsch 2003]; not inhibited by phenylmethylsulfonyl fluoride and Pefablock (4-(2-aminoethyl)-benzenesulfonyl fluoride) or with pepstatin [Natsch 2003]; o-phenanthroline [Natsch 2003]
KM in Corynebacterium striatum: 0.05 mM for benzyloxycarbonyl-L-glutamine (at pH 7.0 and 36°C) [Natsch 2003]; 0.06 mM for Nalpha-lauroyl-L-glutamine (at pH 7.0 and 36°C) [Natsch 2003]; 0.08 mM for Nalpha-decanoyl-L-glutamine (at pH 7.0 and 36°C) [Natsch 2003]; 0.2 mM for (E)-3-methyl-2-hexenoyl-L-glutamine (at pH 7.0 and 36°C) [Natsch 2003]; 0.74 mM for 3-methyl-3-hydroxyhexanoyl-L-glutamine (at pH 7.0 and 36°C) [Natsch 2003]
Function in Corynebacterium striatum: physiological function (the enzyme releases axillary malodor) [Natsch 2005]
Subunits in Corynebacterium striatum: x * 48000, SDS-PAGE [Natsch 2003]; x * 43365, nano-ESI-MS analysis [Natsch 2003]
Cloning in Corynebacterium striatum: expressed in Escherichia coli BL21(DE3) cells [Natsch 2005]; expressed in Escherichia coli Top10 cells [Natsch 2003]
Purification in Corynebacterium striatum: ammonium sulfate precipitation, DEAE-Sepharose CL-6B column chromatography, phenyl Sepharose column chromatography, and Mono Q column chromatography [Natsch 2003]
Names used in Corynebacterium striatum: AgaA [Natsch 2005, Natsch 2003]; acylglutamine-aminoacylase [Natsch 2003]; N-acyl-Gln aminoacylase [Natsch 2003]

Protein in Corynebacterium striatum AX20: studied in [Natsch 2005, Natsch 2003]
Natural substrates and products in Corynebacterium striatum AX20: an Nalpha-acyl-L-glutamine + H2O -> L-glutamine + a carboxylate [Natsch 2005]; an Nalpha-acyl-L-glutamine + H2O -> L-glutamine + a carboxylate (the enzyme is highly specific for the glutamine residue but has a low specificity for the acyl part of the substrate) [Natsch 2003]
Substrates and products in Corynebacterium striatum AX20: 3-methyl-2-hexenoyl-L-glutamine + H2O -> L-glutamine + 3-methyl-2-hexenoic acid [Natsch 2005]; 3-methyl-3-hydroxyhexanoyl-L-glutamine + H2O -> L-glutamine + 3-methyl-3-hydroxyhexanoic acid [Natsch 2005, Natsch 2003]; (E)-3-methyl-2-hexenoyl-L-glutamine + H2O -> L-glutamine + (E)-3-methyl-2-hexenoic acid [Natsch 2003]; benzyloxycarbonyl-L-glutamine + H2O -> L-glutamine + benzyloxycarbonate (lowest activity) [Natsch 2003]; the enzyme shows very weak activity for Z-Ala. No activity for Z-L-asparagine, Z-L-aspartate, N-lauroyl-L-aspartate, Z-L-glutamate nor is there any cleavage of Z-D-glutamine, the methyl ester of Z-L-glutamine or Z-Gln-Gly [Natsch 2003]

Protein in Corynebacterium sp.: studied in [Natsch 2006]
Natural substrates and products in Corynebacterium sp.: an Nalpha-acyl-L-glutamine + H2O -> L-glutamine + a carboxylate [Natsch 2006]
Substrates and products in Corynebacterium sp.: 3-methyl-2-hexenoyl-L-glutamine + H2O -> L-glutamine + 3-methyl-2-hexenoic acid [Natsch 2006]; 3-methyl-3-hydroxyhexanoyl-L-glutamine + H2O -> L-glutamine + 3-methyl-3-hydroxyhexanoic acid [Natsch 2006]
Names used in Corynebacterium sp.: N(alpha)-acyl-glutamine aminoacylase [Natsch 2006]; N-AGA [Natsch 2006]

References:
[Natsch 2006] Natsch, A.; Derrer, S.; Flachsmann, F.; Schmid, J. A broad diversity of volatile carboxylic acids, released by a bacterial aminoacylase from axilla secretions, as candicate molecules for the determination of human-body odor type (2006), Chem. Biodivers., 3, 1-20 .
[Natsch 2005] Natsch, A.; Gfeller, H.; Gygax, P.; Schmid, J. Isolation of a bacterial enzyme releasing axillary malodor and its use as a screening target for novel deodorant formulations (2005), Int. J. Cosmet. Sci., 27, 115-122 .
[Natsch 2003] Natsch, A.; Gfeller, H.; Gygax, P.; Schmid, J.; Acuna, G. A specific bacterial aminoacylase cleaves odorant precursors secreted in the human axilla (2003), J. Biol. Chem., 278, 5718-5727 .